Reaction: microsomal epoxide hydrolase
KEGG reaction R09443

Equation
7,12-Dimethylbenz[a]anthracene 5,6-oxide + H2O <=> trans-5,6-Dihydro-5,6-dihydroxy-7,12-dimethylbenz[a]anthracene

Compounds
- H2O (C00001, H2O)
- 7,12-Dimethylbenz[a]anthracene 5,6-oxide (C19604, C20H16O)
- trans-5,6-Dihydro-5,6-dihydroxy-7,12-dimethylbenz[a]anthracene (C19607, C20H18O2)

Substrate-product pairs
- 7,12-Dimethylbenz[a]anthracene 5,6-oxide / trans-5,6-Dihydro-5,6-dihydroxy-7,12-dimethylbenz[a]anthracene (RC01447)

Pathways
- Metabolism of xenobiotics by cytochrome P450 (map00980)

Enzymes
- and (EC 3.3.2.9)

Orthologs
- microsomal epoxide hydrolase (EPHX1, K01253): human EPHX1
